Pathway figure: Metabonomics applied in exploring the antitumour mechanism of physapubenolide on hepatocellular carcinoma cells by targeting glycolysis through the Akt-p53 pathway
Paper: Metabonomics applied in exploring the antitumour mechanism of physapubenolide on hepatocellular carcinoma cells by targeting glycolysis through the Akt-p53 pathway. Ting Ma, et al. Sci Rep. 2016;6:29926. PMC4945937, F8
Candidate Homo sapiens genes, from OCR of the figure and alias matching: MDM2, GLS, TIGAR, BAX, PKM, LDHA
Candidate Mus musculus genes, from OCR of the figure and alias matching: Hk, Mdm2, Gls, Tigar, Bax, Pkm, Ldha

Caption: The red arrow represents the decreased metabolites and the green arrow represents the increased metabolites, as measured by GC/MS.
